Mmp11 (MGI:MGI:97008)
Organism: Mus musculus
Type: Gene Ontology causal activity model

Annotated activities:
- Mmp11 has metallopeptidase activity [PMID 18622425]
- Mmp11 acts causally upstream of or within collagen fibril organization [PMID 18622425]
- Mmp11 acts causally upstream of or within collagen catabolic process [PMID 18622425]
- Mmp11 acts causally upstream of or within extracellular matrix organization [PMID 18622425]
- Mmp11 acts causally upstream of or within basement membrane organization [PMID 18622425]
- Mmp11 acts causally upstream of or within negative regulation of fat cell differentiation [PMID 18622425]
Other statements:
- Mmp11 (located in extracellular matrix) [PMID 18622425]